Organism: Homo sapiens

Regulation collected from pathway and interaction resources:
DZIP3 (E3 ubiquitin-protein ligase DZIP3) activates [this gene product] [SIGNOR; PMID 18206970]
SLBP (Histone RNA hairpin-binding protein) activates [this gene product] [SIGNOR; PMID 19155325]
Signalling regulators without a cited paper, each activates [this gene product]: RPS6KA5 [Wang]
POU2F1 (POU domain, class 2, transcription factor 1) induces transcription of [this gene product] [ExTRI, NTNU.Curated, RegNetwork, TRED, TRRUST, DoRothEA confidence D; PMID 10064132, 12887926, 1469070, 18682386, 2007132, 7646519, 8645173]
AR (Androgen receptor) regulates transcription of [this gene product] [HTRIdb; PMID 20610535]
ESR1 (Estrogen receptor) regulates transcription of [this gene product] [HTRIdb; PMID 18414489]
FOXP3 (Forkhead box protein P3) regulates transcription of [this gene product] [HTRIdb; PMID 20554955]
GLI2 (Transcription activator GLI2) represses transcription of [this gene product] [TFactS; PMID 14691458]
Monoubiquitination at Lys119 by DZIP3 [SIGNOR; PMID 18206970]
Binding partners, no direction known: APP [HINT, InnateDB; PMID 21244100, 21832049]; RCC1 [HPRD, SPIKE; PMID 11375490, 16189514]; UBE2H [HPRD, SPIKE; PMID 8543049, 16189514]

Intercellular roles and location: ecm, intracellular

Target: H2AC18
Identifier: Q6FI13
Protein name: Histone H2A type 2-A